Automatic matches of the figure's words to Homo sapiens gene names (unchecked): NRAS, KRAS, PTEN, MAP2K1, MTOR

Caption: MEK-mitogen activated protein kinase–extracellular signal-regulated kinase (ERK) signaling cascade of the mitogen-activated protein kinase (MAPK) pathway and phosphoinositide 3-kinase (PI3K)–AKT-serine/threonine protein kinase Akt pathway. Diagram of RAS protein activation.
Paper: Update on Pulmonary Langerhans Cell Histiocytosis. Elzbieta Radzikowska. Front Med (Lausanne). 2020;7:582581. PMC7982411, F1
Pathway figure: MEK-mitogen activated protein kinase–extracellular signal-regulated kinase (ERK) signaling cascade of the mitogen-activated protein kinase (MAPK) pathway and phosphoinositide 3-kinase (PI3K)–AKT-serine/threonine protein kinase Akt pathway
